Dimercaprol
Mus musculus, Comparative Toxicogenomics Database, MeSH D004112

Dimercaprol results in increased expression of mRNA:
- Gsta1 (PMID 7568053)
- Hmox1 (PMID 8612205)

Dimercaprol binds to protein:
- Keap1 (PMID 19808700)

Dimercaprol results in increased activity of protein:
- Nqo1 (PMID 18838692)

Interactions in context:
- Dimercaprol inhibits the reaction [Mustard Gas results in increased expression of CLCF1 mRNA] (PMID 16377760)
- Dimercaprol inhibits the reaction [Mustard Gas results in increased expression of CXCL1 mRNA] (PMID 16377760)
- Dimercaprol inhibits the reaction [Mustard Gas results in increased expression of CXCL2 mRNA] (PMID 16377760)
- Dimercaprol inhibits the reaction [Mustard Gas results in decreased expression of FGFR3 mRNA] (PMID 16377760)
- Dimercaprol inhibits the reaction [Mustard Gas results in decreased expression of GAS1 mRNA] (PMID 16377760)
- Tetradecanoylphorbol Acetate promotes the reaction [Dimercaprol results in increased expression of GSTA1 mRNA] (PMID 7568053)
- Dimercaprol inhibits the reaction [oxophenylarsine inhibits the reaction [INS1 protein results in increased transport of Deoxyglucose]] (PMID 2202293)
- Dimercaprol inhibits the reaction [oxophenylarsine inhibits the reaction [INS1 protein results in increased uptake of Deoxyglucose]] (PMID 3882699)
- Dimercaprol inhibits the reaction [p-aminophenylarsine oxide inhibits the reaction [INS1 protein results in increased transport of Deoxyglucose]] (PMID 2202293)
- Dimercaprol inhibits the reaction [Mustard Gas results in decreased expression of ITGB5 mRNA] (PMID 16377760)
- Dimercaprol inhibits the reaction [Mustard Gas results in decreased expression of KIF16B mRNA] (PMID 16377760)
- Dimercaprol inhibits the reaction [Mustard Gas results in decreased expression of KIF1B mRNA] (PMID 16377760)
- Dimercaprol inhibits the reaction [Mustard Gas results in decreased expression of KIFAP3 mRNA] (PMID 16377760)
- Dimercaprol inhibits the reaction [Mustard Gas results in increased expression of KRT17 mRNA] (PMID 16377760)
- Dimercaprol inhibits the reaction [Mustard Gas results in increased expression of KRT18 mRNA] (PMID 16377760)
- Dimercaprol inhibits the reaction [Mustard Gas results in increased expression of MAFK mRNA] (PMID 16377760)
- Dimercaprol inhibits the reaction [Mustard Gas results in decreased expression of MYCL mRNA] (PMID 16377760)
- [Dimercaprol co-treated with Mercuric Chloride] inhibits the reaction [Lipopolysaccharides results in increased activity of NOS2 protein] (PMID 18838692)
- Dimercaprol inhibits the reaction [Lipopolysaccharides results in increased activity of NOS2 protein] (PMID 18838692)
- [Dimercaprol co-treated with Mercuric Chloride] results in increased activity of NQO1 protein (PMID 18838692)
- Dimercaprol inhibits the reaction [Mustard Gas results in increased expression of PPBP mRNA] (PMID 16377760)
- Dimercaprol inhibits the reaction [Mustard Gas results in decreased expression of PPP2R5C mRNA] (PMID 16377760)
- Dimercaprol inhibits the reaction [Mustard Gas results in decreased expression of PPP3CA mRNA] (PMID 16377760)
- Dimercaprol inhibits the reaction [Mustard Gas results in decreased expression of RBL2 mRNA] (PMID 16377760)
- Dimercaprol inhibits the reaction [Mustard Gas results in increased expression of SLFN1 mRNA] (PMID 16377760)
- Dimercaprol inhibits the reaction [Mustard Gas results in increased expression of SOCS3 mRNA] (PMID 16377760)
- Dimercaprol inhibits the reaction [Mustard Gas results in decreased expression of STAG1 mRNA] (PMID 16377760)
